Boc (MGI:MGI:2151153)
GO-CAM causal activity model. Organism: Mus musculus.

Annotated activities:
- Boc acts causally upstream of or within axon guidance [PMID 17086203]
- Boc acts causally upstream of or within regulation of striated muscle tissue development [PMID 11782431]
- Boc acts causally upstream of or within smoothened signaling pathway [PMID 16647303]
- Boc acts causally upstream of or within cell projection organization (occurs in commissural neuron) [PMID 17086203]
- Boc has protein binding; input Shh [PMID 17086203]
Other statements:
- Boc (located in axon (part of commissural neuron)) [PMID 17086203]
- Boc (located in growth cone (part of commissural neuron)) [PMID 17086203]
- Boc (located in neuronal cell body (part of commissural neuron)) [PMID 17086203]
- Boc (located in plasma membrane) [PMID 11782431]